Cadmium
Callinectes sapidus, Comparative Toxicogenomics Database, MeSH D002104

Cadmium results in increased expression of:
- MT1, MT2 (PMID 11803044)

Cadmium results in increased expression of protein:
- MT1B, MT2 (PMID 7487904)
